Reactions of EC class 3.2.1 outside named pathways (BKMS-react) (part 2 of 5)

- exo beta-1,2-glucooligosaccharide sophorohydrolase (non-reducing end) (EC 3.2.1.214): 1,2-beta-D-Glucan + H2O <=> Sophorose + 1,2-beta-D-Glucan
   note: natural substrates, polymer
   ids: MetaCyc RXN-21051
- mannan endo-1,4-beta-mannosidase (EC 3.2.1.78): Manbeta(1-4)Manbeta(1-4)Manbeta(1-4)Manbeta(1-4)Man + H2O = Manbeta(1-4)Manbeta(1-4)Man + Manbeta(1-4)Man
   note: natural substrates
   ids: SABIO-RK 13005; BRENDA BR22671
- glucan 1,3-beta-glucosidase (EC 3.2.1.58); glucan 1,4-beta-glucosidase (EC 3.2.1.74); Sulfolobus solfataricus beta-glycosidase (EC 3.2.1.B26); beta-glucosidase (EC 3.2.1.21); beta-galactosidase (EC 3.2.1.23); beta-mannosidase (EC 3.2.1.25); beta-D-fucosidase (EC 3.2.1.38): laminaribiose + H2O = 2 beta-D-glucose
   note: natural substrates
   ids: SABIO-RK 11821; BRENDA BS371021
- beta-glucosidase (EC 3.2.1.21); glycosylceramidase (EC 3.2.1.62): pyridoxine-5'-beta-D-glucoside + H2O = pyridoxine + D-glucose
   note: natural substrates
   ids: SABIO-RK 13194; BRENDA BS371136
- beta-glucosidase (EC 3.2.1.21): quercetin 7-O-beta-D-glucopyranoside + H2O = quercetin + beta-D-glucose
   note: natural substrates
   ids: SABIO-RK 12344; BRENDA BS371140
- beta-agarase (EC 3.2.1.81); extracellular agarase (EC 3.2.1.B1): Neoagarotetraose + H2O <=> 2 Neoagarobiose
   note: natural substrates
   ids: SABIO-RK 12242; BRENDA BS385394
- glucan 1,4-alpha-maltohexaosidase (EC 3.2.1.98); alpha-amylase (EC 3.2.1.1); pullulanase (EC 3.2.1.41): 4-nitrophenyl maltoheptaoside + H2O = 4-nitrophenol + maltoheptaoside
   note: natural substrates
   ids: SABIO-RK 12726; BRENDA BS407065
- GDP-glucosidase (EC 3.2.1.42): GDP-alpha-D-mannose + H2O = D-mannose + H+ + GDP
   note: natural substrates
   ids: MetaCyc GDPMANMANHYDRO-RXN; SABIO-RK 14406
- pullulanase (EC 3.2.1.41): Pullulan + H2O <=> n n n n n n n n Maltotriose
   note: natural substrates
   ids: MetaCyc RXN-12302; SABIO-RK 8063
-  (EC 3.2.1): N-Acetyl-D-mannosamine + UDP <=> UDP-N-acetyl-D-mannosamine + H2O
   note: possibly intermediate (2-acetamido-D-glucal)   also see R00414; natural substrates
   ids: KEGG R02707; SABIO-RK 2599
- exo-alpha-sialidase (EC 3.2.1.18): N-Acetyl-D-galactosaminyl-(N-acetylneuraminyl)-D-galactosyl-D-glucosylceramide + H2O <=> GA2 + N-Acetylneuraminate
   note: natural substrates
   ids: KEGG R04634,R06012; SABIO-RK 4296
- exo-alpha-sialidase (EC 3.2.1.18): GT1b + H2O <=> GD1b + N-Acetylneuraminate
   note: natural substrates
   ids: KEGG R05117,R05998; SABIO-RK 4738
- mannan exo-1,2-1,6-alpha-mannosidase (EC 3.2.1.137); mannan 1,2-(1,3)-alpha-mannosidase (EC 3.2.1.77): [-D-Man-]n + H2O <=> D-Mannose + [-D-Man-]n
   note: general reaction (see R06150, R06151 and R06149); natural substrates
   ids: KEGG R01331
- alpha-amylase (EC 3.2.1.1): Starch + H2O <=> Dextrin + Starch
   note: natural substrates
   ids: KEGG R02108
-  (EC 3.2.1): 3-beta-D-Galactosyl-sn-glycerol + H2O <=> Galactose + Glycerol
   note: natural substrates
   ids: KEGG R03616
- beta-N-acetylhexosaminidase (EC 3.2.1.52): alpha-D-Galactosyl-(1->4)-beta-D-galactosyl-(1->4)-beta-D-glucosyl-(1<->1)-ceramide + N-Acetyl-D-galactosamine <=> Globoside + H2O
   note: natural substrates, generic
   ids: KEGG R04184
- galacturonan 1,4-alpha-galacturonidase (EC 3.2.1.67): Pectate + H2O <=> Pectate + D-Galacturonate
   note: natural substrates
   ids: KEGG R04320
- protein-glucosylgalactosylhydroxylysine glucosidase (EC 3.2.1.107): Protein alpha-D-glucosyl-1,2-beta-D-galactosyl-L-hydroxylysine + H2O <=> D-Glucose + Protein beta-D-galactosyl-L-hydroxylysine
   note: natural substrates
   ids: KEGG R04503
- endo-alpha-N-acetylgalactosaminidase (EC 3.2.1.97): Peptide beta-D-galactosyl-(1->3)-N-acetyl-alpha-D-galactosaminyl-L-serine + H2O <=> beta-D-Galactosyl-(1->3)-N-acetyl-D-galactosamine + [Protein]-L-serine
   note: natural substrates
   ids: KEGG R04527
- beta-N-acetylhexosaminidase (EC 3.2.1.52): N-Acetyl-D-galactosaminyl-(N-acetylneuraminyl)-D-galactosyl-D-glucosylceramide + H2O <=> GM3 + N-Acetyl-D-galactosamine
   note: natural substrates, generic
   ids: KEGG R04586
- beta-galactosidase (EC 3.2.1.23): D-Galactosyl-N-acetyl-D-galactosaminyl-(N-acetylneuraminyl)-D-galactosyl-D-glucosylceramide + H2O <=> N-Acetyl-D-galactosaminyl-(N-acetylneuraminyl)-D-galactosyl-D-glucosylceramide + D-Galactose
   note: natural substrates, generic
   ids: KEGG R04633
- beta-galactosidase (EC 3.2.1.23): 3-Ketolactose + H2O <=> 3-Keto-beta-D-galactose + beta-D-Glucose
   note: natural substrates
   ids: KEGG R04783,R06144
-  (EC 3.2.1): Pentosan + H2O <=> Pentosan + D-Xylose
   note: natural substrates
   ids: KEGG R04937
-  (EC 3.2.1): Pentosan + H2O <=> Pentosan + L-Arabinose
   note: Xylosidases(EC3.2.1.-); natural substrates
   ids: KEGG R04938
- beta-glucosidase (EC 3.2.1.21): Cyanoglycoside + H2O <=> Cyanohydrin + D-Glucose
   note: natural substrates
   ids: KEGG R04949
- beta-galactosidase (EC 3.2.1.23): GA1 + H2O <=> GA2 + D-Galactose
   note: natural substrates
   ids: KEGG R05112,R05994
- exo-alpha-sialidase (EC 3.2.1.18): GT1b + N-Acetylneuraminate <=> GQ1 + H2O
   note: natural substrates
   ids: KEGG R05115
- glucan 1,4-beta-glucosidase (EC 3.2.1.74): Celloheptaose + H2O <=> Cellohexaose + D-Glucose
   note: natural substrates
   ids: KEGG R05141,R06108
- levanase (EC 3.2.1.65): H2O + Levan(m+n) <=> Levan(m) + Levan(n)
   note: natural substrates
   ids: KEGG R05624
- exo-alpha-sialidase (EC 3.2.1.18): GT1b + N-Acetylneuraminate <=> GQ1b + H2O
   note: natural substrates
   ids: KEGG R05996
- chitinase (EC 3.2.1.14): beta-1,4-Poly-N-acetyl-D-glucosamine(n+2) + H2O <=> Chitobiose + beta-1,4-Poly-N-acetyl-D-glucosamine(n)
   note: natural substrates
   ids: KEGG R06082
- alpha-galactosidase (EC 3.2.1.22): Manninotriose + H2O <=> D-Galactose + Melibiose
   note: natural substrates
   ids: KEGG R06096
- beta-galactosidase (EC 3.2.1.23): Lactosylceramide + H2O <=> Glucosylceramide + D-Galactose
   note: natural substrates, generic
   ids: KEGG R06099
- beta-fructofuranosidase (EC 3.2.1.26): Stachyose + H2O <=> Manninotriose + D-Fructose
   note: natural substrates
   ids: KEGG R06101
- endo-alpha-N-acetylgalactosaminidase (EC 3.2.1.97): T antigen + H2O <=> beta-D-Gal-(1->3)-D-GalNAc + [Protein]-L-serine
   note: natural substrates, generic
   ids: KEGG R06140
- alpha-galactosidase (EC 3.2.1.22): Epimelibiose + H2O <=> D-Mannose + D-Galactose
   note: natural substrates
   ids: KEGG R06142
- exo-alpha-sialidase (EC 3.2.1.18): Galactosylceramide + N-Acetylneuraminate <=> GM4 + H2O
   note: natural substrates, generic
   ids: KEGG R06147
- mannan exo-1,2-1,6-alpha-mannosidase (EC 3.2.1.137): 1,6-alpha-D-Mannosyloligosaccharide(n+1) + H2O <=> D-Mannose + [-D-Man-]n(n)
   note: natural substrates
   ids: KEGG R06149
- mannan exo-1,2-1,6-alpha-mannosidase (EC 3.2.1.137); mannan 1,2-(1,3)-alpha-mannosidase (EC 3.2.1.77): [2)-alpha-D-Man-(1->]n + H2O <=> D-Mannose + [-D-Man-]n
   note: natural substrates
   ids: KEGG R06150
- mannan 1,2-(1,3)-alpha-mannosidase (EC 3.2.1.77): [3)-alpha-D-Man-(1->]n + H2O <=> D-Mannose + [-D-Man-]n
   note: natural substrates
   ids: KEGG R06151
- endoglycosylceramidase (EC 3.2.1.123): [-D-Glc-]n-Cer + H2O <=> Starch + N-Acylsphingosine
   note: natural substrates, generic
   ids: KEGG R06157
- chitosanase (EC 3.2.1.132): Chitosan(n+m) + H2O <=> Chitosan(n) + Chitosan(m)
   note: natural substrates
   ids: KEGG R06175
- cellulose 1,4-beta-cellobiosidase (non-reducing end) (EC 3.2.1.91); cellulase (EC 3.2.1.4): 1,4-beta-D-Glucan(n+2) + H2O <=> 1,4-beta-D-Glucan(n) + Cellobiose
   note: natural substrates
   ids: KEGG R06200
- endo-polygalacturonase (EC 3.2.1.15); galacturonan 1,4-alpha-galacturonidase (EC 3.2.1.67): Pectic acid(n+1) + H2O <=> D-Galacturonate + Pectic acid(n)
   note: natural substrates
   ids: KEGG R06201
- beta-galactosidase (EC 3.2.1.23): [-D-Gal-]n(n+1) + H2O <=> D-Galactose + [-D-Gal-]n(n)
   note: natural substrates
   ids: KEGG R06202
- xylan 1,4-beta-xylosidase (EC 3.2.1.37): D-Xylose + Xylan(n) <=> Xylan(n+1) + H2O
   note: natural substrates
   ids: KEGG R06203
- levanase (EC 3.2.1.65): H2O + [6)-beta-D-Fru-(2->]n(n+m) <=> [6)-beta-D-Fru-(2->]n(n) + [6)-beta-D-Fru-(2->]n(m)
   note: natural substrates
   ids: KEGG R06206
- beta-mannosidase (EC 3.2.1.25): [4)-beta-D-Man-(1->]n(n+1) + H2O <=> D-Mannose + [4)-beta-D-Man-(1->]n(n)
   note: natural substrates
   ids: KEGG R06207
- endo-polygalacturonase (EC 3.2.1.15): Pectic acid(n+2) + H2O <=> alpha-GalA-(1->4)-GalA + Pectic acid(n)
   note: natural substrates
   ids: KEGG R06239
- endoglycosylceramidase (EC 3.2.1.123): H2O + 3'-LM1-NeuGc <=> N-Acylsphingosine + nLc4
   note: natural substrates
   ids: KEGG R06283
- mannan endo-1,4-beta-mannosidase (EC 3.2.1.78): 1,4-beta-D-Mannan + H2O <=> 1,4-beta-D-Mannooligosaccharide + 1,4-beta-D-Mannan
   note: natural substrates, generic, polymer
   ids: KEGG R08612
- beta-mannosidase (EC 3.2.1.25): beta-D-Mannoside + H2O <=> ROH + D-Mannose
   note: natural substrates
   ids: KEGG R08613
- beta-mannosidase (EC 3.2.1.25): 1,4-beta-D-Mannooligosaccharide + H2O <=> D-Mannose + 1,4-beta-D-Mannooligosaccharide
   note: natural substrates, generic, polymer
   ids: KEGG R08614
- alpha-mannosidase (EC 3.2.1.24): alpha-D-Man-(1->6)-[alpha-D-Man-(1->3)]-beta-D-Man-(1->4)-D-GlcNAc + H2O <=> alpha-D-Man-(1->3)-beta-D-Man-(1->4)-D-GlcNAc + D-Mannose
   note: natural substrates
   ids: KEGG R08717
- alpha-mannosidase (EC 3.2.1.24): alpha-D-Man-(1->6)-beta-D-Man-(1->4)-D-GlcNAc + H2O <=> beta-D-Man-(1->4)-D-GlcNAc + D-Mannose
   note: natural substrates
   ids: KEGG R08718
- 2,6-beta-fructan 6-levanbiohydrolase (EC 3.2.1.64): Levan + H2O <=> Levan + Levanbiose
   note: natural substrates
   ids: 
- beta-glucuronidase (EC 3.2.1.31): beta-D-GlcA-(1->3)-beta-D-GlcNAc-(1->4)-beta-D-GlcA-(1->3)-D-GlcNAc + H2O <=> beta-D-GlcNAc-(1->4)-beta-D-GlcA-(1->3)-D-GlcNAc + D-Glucuronate
   note: natural substrates
   ids: 
- beta-N-acetylhexosaminidase (EC 3.2.1.52): beta-D-GlcNAc-(1->4)-beta-D-GlcA-(1->3)-D-GlcNAc + H2O <=> beta-D-GlcA-(1->3)-D-GlcNAc + N-Acetyl-D-glucosamine
   note: natural substrates
   ids: 
- hyaluronoglucosaminidase (EC 3.2.1.35): Hyaluronic acid + H2O <=> Hyaluronic acid + beta-D-GlcA-(1->3)-beta-D-GlcNAc-(1->4)-beta-D-GlcA-(1->3)-D-GlcNAc
   note: natural substrates
   ids: 
- cellulase (EC 3.2.1.4): Cellulose + H2O <=> Cellulose + Cellodextrin
   note: natural substrates
   ids: 
- beta-N-acetylhexosaminidase (EC 3.2.1.52): beta-D-GlcNAc-(1->2)-alpha-D-Man-(1->6)-[beta-D-GlcNAc-(1->2)-alpha-D-Man-(1->3)]-[beta-D-Xyl-(1->2)]-beta-D-Man-(1->4)-beta-D-GlcNAc-(1->4)-[alpha-L-Fuc-(1->3)]-beta-D-GlcNAc-1-Asn + H2O <=> N-Acetyl-D-glucosamine + alpha-D-Man-(1->6)-[alpha-D-Man-(1->3)]-[beta-D-Xyl-(1->2)]-beta-D-Man-(1->4)-beta-D-GlcNAc-(1->4)-[alpha-L-Fuc-(1->3)]-beta-D-GlcNAc-1-Asn
   note: natural substrates
   ids: 
- beta-N-acetylhexosaminidase (EC 3.2.1.52): beta-D-GlcNAc-(1->2)-alpha-D-Man-(1->3)-[alpha-D-Man-(1->6)]-beta-D-Man-(1->4)-beta-D-GlcNAc-(1->4)-[alpha-L-Fuc-(1->6)]-[alpha-L-Fuc-(1->3)]-D-GlcNAc + H2O <=> alpha-D-Man-(1->6)-[alpha-D-Man-(1->3)]-beta-D-Man-(1->4)-beta-D-GlcNAc-(1->4)-[alpha-L-Fuc-(1->6)]-[alpha-L-Fuc-(1->3)]-beta-D-GlcNAc-1-Asn + N-Acetyl-D-glucosamine
   note: natural substrates
   ids: 
- 3-deoxyoctulosonase (EC 3.2.1.144): 1-PEtN-KDO2-lipid A + H2O <=> 1-PEtN-KDO-lipid A + 3-Deoxy-D-manno-octulosonate
   note: natural substrates
   ids: 
- endoplasmic reticulum Man9GlcNAc2 1,2-alpha-mannosidase (EC 3.2.1.209): alpha-D-Man-(1->2)-alpha-D-Man-(1->6)-[alpha-D-Man-(1->2)-alpha-D-Man-(1->3)]-alpha-D-Man-(1->6)-[alpha-D-Man-(1->2)-alpha-D-Man-(1->2)-alpha-D-Man-(1->3)]-beta-D-Man-(1->4)-beta-D-GlcNAc-(1->4)-D-GlcNAc + H2O <=> alpha-D-Man-(1->2)-alpha-D-Man-(1->6)-[alpha-D-Man-(1->3)]-alpha-D-Man-(1->6)-[alpha-D-Man-(1->2)-alpha-D-Man-(1->2)-alpha-D-Man-(1->3)]-beta-D-Man-(1->4)-beta-D-GlcNAc-(1->4)-D-GlcNAc + D-Mannose
   note: natural substrates
   ids: 
- mannosyl-oligosaccharide 1,2-alpha-mannosidase (EC 3.2.1.113): alpha-D-Man-(1->2)-alpha-D-Man-(1->6)-[alpha-D-Man-(1->3)]-alpha-D-Man-(1->6)-[alpha-D-Man-(1->2)-alpha-D-Man-(1->2)-alpha-D-Man-(1->3)]-beta-D-Man-(1->4)-beta-D-GlcNAc-(1->4)-beta-D-GlcNAc-1-Asn + 3 H2O <=> alpha-D-Man-(1->6)-[alpha-D-Man-(1->3)]-alpha-D-Man-(1->6)-[alpha-D-Man-(1->3)]-beta-D-Man-(1->4)-beta-D-GlcNAc-(1->4)-beta-D-GlcNAc-1-Asn + 3 D-Mannose
   note: natural substrates
   ids: 
- beta-N-acetylhexosaminidase (EC 3.2.1.52): Gangliotriaosylceramide-II3 sulfate + H2O <=> Lactosylceramide sulfate + N-Acetyl-D-galactosamine
   note: natural substrates, generic
   ids: 
- 2-deoxyglucosidase (EC 3.2.1.112): 2-deoxy-alpha-D-glucoside + H2O = 2-deoxy-alpha-D-glucose + alcohol
   note: natural substrates
   ids: MetaCyc 2-DEOXYGLUCOSIDASE-RXN
- mannan endo-1,6-alpha-mannosidase (EC 3.2.1.101): unbranched alpha-(1,6)-D-mannan + H2O = 1,6-alpha-D-mannosyloligosaccharide
   note: natural substrates, generic, polymer
   ids: MetaCyc 3.2.1.101-RXN
- blood-group-substance endo-1,4-beta-galactosidase (EC 3.2.1.102): A antigen + H2O = N-acetyl-alpha-D-galactosaminyl-(1,3)-[alpha-L-fucosyl-(1,2)]-D-galactose + alcohol
   note: natural substrates, protein
   ids: MetaCyc 3.2.1.102-RXN
- keratan-sulfate endo-1,4-beta-galactosidase (EC 3.2.1.103): keratan sulfate + H2O = oligosaccharide
   note: natural substrates, generic, polymer
   ids: MetaCyc 3.2.1.103-RXN
- endogalactosaminidase (EC 3.2.1.109): poly-D-galactosamine + H2O = oligomer of galactosamine
   note: natural substrates, generic, polymer
   ids: MetaCyc 3.2.1.109-RXN
- dextranase (EC 3.2.1.11): dextran + H2O = dextran fragment
   note: natural substrates, polymer, protein
   ids: MetaCyc 3.2.1.11-RXN
- 1,3-alpha-L-fucosidase (EC 3.2.1.111): 3-alpha-L-fucosyl-N-acetylglucosaminyl-[protein] + H2O = Tn antigen + L-fucopyranose
   note: natural substrates, protein
   ids: MetaCyc 3.2.1.111-RXN
- glucan 1,4-alpha-maltotriohydrolase (EC 3.2.1.116): (1rarr4)-alpha-D-glucan + H2O = (1rarr4)-alpha-D-glucan + maltotriose
   note: natural substrates, polymer
   ids: MetaCyc 3.2.1.116-RXN
- polymannuronate hydrolase (EC 3.2.1.121): polymannuronate + H2O = D-mannopyranuronate
   note: natural substrates, generic, polymer
   ids: MetaCyc 3.2.1.121-RXN
- 3-deoxy-2-octulosonidase (EC 3.2.1.124): capsular polysaccharide with 3-deoxy-D-manno-2-octulosonate + H2O = tetrasaccharide comprising two repeating units
   note: natural substrates, generic, polymer
   ids: MetaCyc 3.2.1.124-RXN
- 1,6-alpha-L-fucosidase (EC 3.2.1.127): immunoglobulin G glycopeptide + H2O = fragments of immunoglobuline G glycopeptide + L-fucopyranose
   note: natural substrates, generic, protein
   ids: MetaCyc 3.2.1.127-RXN
- endo-alpha-sialidase (EC 3.2.1.129): alpha-N-acetylneuraminate-(2rarr8)-alpha-N-acetylneuraminate-glycoside + H2O = N-acetyl-alpha-D-neuraminate glycoside + N-acetylneuraminate
   note: natural substrates
   ids: MetaCyc 3.2.1.129-RXN
- xylan alpha-1,2-glucuronosidase (EC 3.2.1.131): glucuronoxylan + H2O = 4-O-methyl-alpha-D-glucuronate + (1rarr4)-beta-D-xylan
   note: natural substrates, polymer
   ids: MetaCyc 3.2.1.131-RXN
- chitosanase (EC 3.2.1.132): chitosan + H2O = chitosan fragment
   note: natural substrates, protein
   ids: MetaCyc 3.2.1.132-RXN
- glucuronoarabinoxylan endo-1,4-beta-xylanase (EC 3.2.1.136): glucuronoarabinoxylan + H2O = glucuronoarabinoxylan oligosaccharide
   note: natural substrates, generic, polymer
   ids: MetaCyc 3.2.1.136-RXN
- mannan exo-1,2-1,6-alpha-mannosidase (EC 3.2.1.137): beta-(1,4)-D-mannan + H2O = D-mannose + beta-(1,4)-D-mannan
   note: natural substrates, polymer
   ids: MetaCyc 3.2.1.137-RXN
- limit dextrinase (EC 3.2.1.142): alpha-limit dextrin + H2O = debranched alpha-limit dextrin + maltodextrin
   note: natural substrates
   ids: MetaCyc 3.2.1.142-RXN
- poly(ADP-ribose) glycohydrolase (EC 3.2.1.143): poly(ADP-D-ribose) + H2O = poly(ADP-D-ribose) + ADP-D-ribose
   note: natural substrates, generic, polymer
   ids: MetaCyc 3.2.1.143-RXN
- galactan 1,3-beta-galactosidase (EC 3.2.1.145): (1rarr3)-beta-D-galactan + H2O = (1rarr3)-beta-D-galactan + D-galactopyranose
   note: natural substrates, polymer
   ids: MetaCyc 3.2.1.145-RXN
- beta-galactofuranosidase (EC 3.2.1.146): beta-D-galactofuranoside + H2O = D-galactopyranose + non galactosylated galactose acceptor
   note: natural substrates, generic
   ids: MetaCyc 3.2.1.146-RXN
- mannosylglycoprotein endo-beta-mannosidase (EC 3.2.1.152): alpha-D-mannosyl-(1->6)-beta-D-mannosyl-(1->4)-N-acetyl-beta-D-glucosaminyl-(1->4)-N-acetyl-beta-D-glucosaminyl-[protein] + H2O = alpha1,6-D mannobiose + N-acetyl-beta-D-glucosaminyl-(1->4)-N-acetyl-beta-D-glucosaminyl-[protein]
   note: natural substrates, protein
   ids: MetaCyc 3.2.1.152-RXN
- fructan beta-(2,1)-fructosidase (EC 3.2.1.153): inulin + H2O = D-fructofuranose + inulin
   note: natural substrates
   ids: MetaCyc 3.2.1.153-RXN
- fructan beta-(2,6)-fructosidase (EC 3.2.1.154): levan + H2O = D-fructofuranose + levan
   note: natural substrates
   ids: MetaCyc 3.2.1.154-RXN
- oligosaccharide reducing-end xylanase (EC 3.2.1.156): oligosaccharide with beta-D-xylopyranosyl-(1->4)-beta-D-xylopyranosyl-(1->4)-beta-D-xylopyranose at the reducing end + H2O = D-xylopyranose + oligosaccharide with beta-D-xylopyranosyl-(1->4)-alpha-D-xylopyranose at the reducing end
   note: natural substrates, generic, polymer
   ids: MetaCyc 3.2.1.156-RXN
- alpha-agarase (EC 3.2.1.158): agarose + H2O = agarotetraose
   note: natural substrates
   ids: MetaCyc 3.2.1.158-RXN
- 1,6-alpha-D-mannosidase (EC 3.2.1.163): 1,6-alpha-D-mannosyloligosaccharide + H2O = D-mannopyranose + 1,6-alpha-D-mannosyloligosaccharide
   note: natural substrates, generic, polymer
   ids: MetaCyc 3.2.1.163-RXN
- galactan endo-1,6-beta-galactosidase (EC 3.2.1.164): (1rarr6)-beta-D-galactan + H2O = (1rarr6)-beta-D-galactan
   note: This reaction describes endo-hydrolysis of a polymeric compound. The substrate should be shown as (1,6-β-D-galactosyl)(n+m), while the two products should be (1,6-β-D-galactosyl)n and (1,6-β-D-galactosyl)m, respectively. These numbers are not displayed properly due to limitations in the software.; natural substrates, polymer
   ids: MetaCyc 3.2.1.164-RXN
- lysozyme (EC 3.2.1.17): peptidoglycan + H2O = peptidoglycan with N-acetylmuramoyl-pentapeptide at the reducing end + peptidoglycan with N-acetyl-beta-D-glucosamine at the non-reducing end
   note: natural substrates, generic
   ids: MetaCyc 3.2.1.17-RXN
- exo-alpha-sialidase (EC 3.2.1.18): sialyloligosaccharide + H2O = oligosaccharide + N-acetylneuraminate
   note: natural substrates, generic, polymer
   ids: MetaCyc 3.2.1.18-RXN
- beta-glucosidase (EC 3.2.1.21): beta-D glucoside + H2O = non glucosylated D-glucose acceptor + D-glucopyranose
   note: natural substrates, generic
   ids: MetaCyc 3.2.1.21-RXN
- beta-galactosidase (EC 3.2.1.23): beta-D-galactoside + H2O = non galactosylated galactose acceptor + D-galactopyranose
   note: natural substrates, generic
   ids: MetaCyc 3.2.1.23-RXN
- alpha-mannosidase (EC 3.2.1.24): alpha-D-mannoside + H2O = D-mannopyranose + non glycosylated sugar acceptor
   note: natural substrates, generic, protein
   ids: MetaCyc 3.2.1.24-RXN
- beta-mannosidase (EC 3.2.1.25): beta-D-mannoside + H2O = D-mannopyranose + non glycosylated sugar acceptor
   note: natural substrates, generic, protein
   ids: MetaCyc 3.2.1.25-RXN
- amylo-alpha-1,6-glucosidase (EC 3.2.1.33): alpha-limit dextrin with short branches + H2O = debranched alpha-limit dextrin + D-glucopyranose
   note: natural substrates, generic
   ids: MetaCyc 3.2.1.33-RXN
- hyaluronoglucosaminidase (EC 3.2.1.35): hyaluronan + H2O = hyaluronate
   note: natural substrates
   ids: MetaCyc 3.2.1.35-RXN
- hyaluronoglucuronidase (EC 3.2.1.36): hyaluronan + H2O = hyaluronate tetrasaccharide
   note: natural substrates
   ids: MetaCyc 3.2.1.36-RXN
- beta-D-fucosidase (EC 3.2.1.38): beta-D fucoside + H2O = D-fucopyranose + non fucosylated fucose acceptor
   note: natural substrates, generic
   ids: MetaCyc 3.2.1.38-RXN
- alpha-L-rhamnosidase (EC 3.2.1.40): alpha L-rhamnoside + H2O = L-rhamnopyranose + non rhamnosylated rhamnosyl acceptor
   note: natural substrates, generic
   ids: MetaCyc 3.2.1.40-RXN
- beta-L-rhamnosidase (EC 3.2.1.43): beta L-rhamnoside + H2O = L-rhamnopyranose + non rhamnosylated rhamnosyl acceptor
   note: natural substrates, generic
   ids: MetaCyc 3.2.1.43-RXN
- alpha-N-acetylgalactosaminidase (EC 3.2.1.49): A antigen + H2O = H antigen + N-acetyl-alpha-D-galactosamine
   note: natural substrates, protein
   ids: MetaCyc 3.2.1.49-RXN
- alpha-N-acetylglucosaminidase (EC 3.2.1.50): N-acetyl-alpha-D-glucosaminide + H2O = N-acetyl-D-glucosamine + non glycosylated sugar acceptor
   note: natural substrates, generic, protein
   ids: MetaCyc 3.2.1.50-RXN
- beta-N-acetylhexosaminidase (EC 3.2.1.52): N-acetyl-beta-D-hexosaminide + H2O = N-acetyl-beta-D-hexosamine + alcohol
   note: natural substrates, generic
   ids: MetaCyc 3.2.1.52-RXN
- beta-N-acetylgalactosaminidase (EC 3.2.1.53): N-acetyl-beta-D-galactosaminide + H2O = N-acetyl-D-galactosamine + non glycosylated sugar acceptor
   note: natural substrates, generic, protein
   ids: MetaCyc 3.2.1.53-RXN
- non-reducing end alpha-L-arabinofuranosidase (EC 3.2.1.55): alpha(1,5)-L-arabinan + H2O = L-arabinofuranose + alpha(1,5)-L-arabinan
   note: natural substrates
   ids: MetaCyc 3.2.1.55-RXN
- glucan endo-1,3-alpha-glucosidase (EC 3.2.1.59); glucan 1,3-alpha-glucosidase (EC 3.2.1.84): 1,3-alpha-D-glucan + H2O = 1,3-alpha-D-glucan + D-glucopyranose
   note: natural substrates, polymer
   ids: MetaCyc 3.2.1.59-RXN,3.2.1.84-RXN
- endo-1,3(4)-beta-glucanase (EC 3.2.1.6): D-glucan with a C3-substituted glucose + H2O = beta-D glucan
   note: natural substrates, generic, polymer
   ids: MetaCyc 3.2.1.6-RXN
- glucan 1,4-alpha-maltotetraohydrolase (EC 3.2.1.60): (1rarr4)-alpha-D-glucan + H2O = (1rarr4)-alpha-D-glucan + maltotetraose
   note: natural substrates, polymer
   ids: MetaCyc 3.2.1.60-RXN
- levanase (EC 3.2.1.65): levan + H2O = fructooligosaccharide
   note: natural substrates, generic, polymer
   ids: MetaCyc 3.2.1.65-RXN
- isoamylase (EC 3.2.1.68): (1,4)-alpha-glucan containing a (1rarr6)-alpha-D-glucan branch + H2O = (1rarr4)-alpha-D-glucan
   note: natural substrates, generic, polymer
   ids: MetaCyc 3.2.1.68-RXN
- glucan endo-1,2-beta-glucosidase (EC 3.2.1.71): 1,2-beta-D-glucan + H2O = oligosaccharide
   note: natural substrates, generic, polymer
   ids: MetaCyc 3.2.1.71-RXN
- licheninase (EC 3.2.1.73): lichenan + H2O = short glucan
   note: natural substrates, polymer
   ids: MetaCyc 3.2.1.73-RXN
- glucan endo-1,6-beta-glucosidase (EC 3.2.1.75): 1,6-beta-D-glucan + H2O = (1rarr6)-beta-linked oligosaccharide
   note: natural substrates, generic, polymer
   ids: MetaCyc 3.2.1.75-RXN
- L-iduronidase (EC 3.2.1.76): dermatan sulfate containing 4-O-sulfo-N-acetyl-D-galactosamine and L-iduronate 2-O-sulfate + H2O = alpha-L-idopyranuronate + [dermatan] containing N-acetyl-D-galactosamine
   note: natural substrates, generic
   ids: MetaCyc 3.2.1.76-RXN
- mannan 1,2-(1,3)-alpha-mannosidase (EC 3.2.1.77): S. cerevisiae mannan (simplified) + H2O = unbranched alpha-(1,6)-D-mannan + D-mannopyranose
   note: natural substrates, polymer
   ids: MetaCyc 3.2.1.77-RXN
- capsular-polysaccharide endo-1,3-alpha-galactosidase (EC 3.2.1.87): capsular polysaccharide (Aerobacter aerogenes) + H2O = capsular polysaccharide (Aerobacter aerogenes) + Gal-alpha(1rarr3)-[GlcA-beta(1rarr2)-Man]-alpha(1rarr3)-Gal
   note: natural substrates, generic, polymer
   ids: MetaCyc 3.2.1.87-RXN
- arabinogalactan endo-beta-1,4-galactanase (EC 3.2.1.89): type I plant arabinogalactan + H2O = (1rarr4)-beta-D-galactotetraose
   note: natural substrates, polymer
   ids: MetaCyc 3.2.1.89-RXN
- mannosyl-glycoprotein endo-beta-N-acetylglucosaminidase (EC 3.2.1.96): high-mannose N-linked glycoprotein + H2O = [protein]-N4-(N-acetyl-beta-D-glucosaminyl)-L-asparagine + (mannosyl)n-(1rarr4)-N-acetyl-D-glucosamine
   note: natural substrates, polymer, protein
   ids: MetaCyc 3.2.1.96-RXN
- endo-alpha-N-acetylgalactosaminidase (EC 3.2.1.97): core 1 + H2O = beta-D-galactosyl-(1rarr3)-N-acetyl-D-galactosamine + [protein]-(L-serine/L-threonine)
   note: natural substrates, protein
   ids: MetaCyc 3.2.1.97-RXN
- glucan 1,4-alpha-maltohexaosidase (EC 3.2.1.98); alpha-amylase (EC 3.2.1.1): (1rarr4)-alpha-D-glucan + H2O = (1rarr4)-alpha-D-glucan + maltohexaose
   note: natural substrates, polymer
   ids: MetaCyc 3.2.1.98-RXN,RXN0-5181
- endoglycosylceramidase (EC 3.2.1.123): oligoglycosyl-(1rarr4)-beta-D-glucosylceramide + H2O = oligoglycosylglucose + ceramide
   note: natural substrates, generic, polymer
   ids: MetaCyc ENDOGLYCOSYLCERAMIDASE-RXN
- glycosylceramidase (EC 3.2.1.62): glycosyl-N-acylsphingosine + H2O = N-acylsphingosine + D-aldohexose
   note: natural substrates, generic
   ids: MetaCyc GLYCOSYLCERAMIDASE-RXN
- glycyrrhizin hydrolase (EC 3.2.1.128): H2O + glycyrrhizin = glycyrrhetinate + 1,2-beta-D-glucosyluronate-D-glucuronate
   note: natural substrates
   ids: MetaCyc GLYCYRRHIZINATE-BETA-GLUCURONIDASE-RXN
- heparanase (EC 3.2.1.166): heparan sulfate containing a glucuronate--N,3-O-disulfo-D-glucosamine disaccharide + H2O = short heparan sulfate fragments
   note: natural substrates, generic, protein
   ids: MetaCyc RXN-11553
- heparanase (EC 3.2.1.166): heparan sulfate containing a glucuronate--N,6-O-disulfo-D-glucosamine disaccharide + H2O = short heparan sulfate fragments
   note: Heparanase cleaves the linkage between a glucuronic acid unit and an N-sulfo glucosamine unit carrying either a 3-O-sulfo or a 6-O-sulfo group |CITS: [20181948]|. Heparanase-1 cuts macromolecular heparin into fragments of 5000-20000 Da |CITS: [17635638]|. The enzyme cleaves the heparan sulfate glycosaminoglycans from proteoglycan core proteins and degrades them to small oligosaccharides. Inside cells, the enzyme is important for the normal catabolism of heparan sulfate proteoglycans, generating glycosaminoglycan fragments that are then transported to lysosomes and completely degraded. When secreted, heparanase degrades basement membrane heparan sulfate glycosaminoglycans at sites of injury or inflammation, allowing extravasion of immune cells into nonvascular spaces and releasing factors that regulate cell proliferation and angiogenesis |CITS: [11445547]|.; natural substrates, generic, protein
   ids: MetaCyc RXN-11554
- hyaluronoglucosaminidase (EC 3.2.1.35): dermatan sulfate containing 4-O-sulfo-N-acetyl-D-galactosamine and L-iduronate 2-O-sulfate + H2O = dermatan sulfate repeat unit
   note: This enzyme catalyzes the random hydrolysis of (1->4)-linkages between N-acetyl-β-D-glucosamine and D-glucuronate residues in hyaluronate.  Also hydrolyses 1,4-β-D-glycosidic linkages between N-acetyl-galactosamine or N-acetylgalactosamine sulfate and glucuronic acid in chondroitin, chondroitin 4- and 6-sulfates, and dermatan.; natural substrates, generic
   ids: MetaCyc RXN-11618
- hyaluronoglucosaminidase (EC 3.2.1.35): chondroitin sulfate + H2O = chondroitin sulfate disaccharide
   note: This enzyme catalyzes the random hydrolysis of (1->4)-linkages between N-acetyl-β-D-glucosamine and D-glucuronate residues in hyaluronate.  Also hydrolyses 1,4-β-D-glycosidic linkages between N-acetyl-galactosamine or N-acetylgalactosamine sulfate and glucuronic acid in chondroitin, chondroitin 4- and 6-sulfates, and dermatan.; natural substrates, polymer
   ids: MetaCyc RXN-11620
- 3-deoxyoctulosonase (EC 3.2.1.144): alpha-D-Kdo-(2rarr4)-alpha-D-Kdo-(2rarr6)-lipid A (E. coli) + H2O = 3-deoxy-alpha-D-manno-2-octulosonate + Kdo-lipid A
   note: natural substrates
   ids: MetaCyc RXN-11916
- alpha-galactosidase (EC 3.2.1.22): alpha-D-galactoside + H2O = D-galactopyranose + non galactosylated galactose acceptor
   note: natural substrates, generic
   ids: MetaCyc RXN-12088
- rhamnogalacturonan hydrolase (EC 3.2.1.171): rhamnogalacturonan type I + H2O = alpha-L-rhamnose-[rhamnogalacturonan I oligosaccharide] + [rhamnogalacturonan I oligosaccharide]-beta-D-galacturonate
   note: natural substrates, generic, polymer
   ids: MetaCyc RXN-12172
- rhamnogalacturonan galacturonohydrolase (EC 3.2.1.173): alpha-D-galacturonate-[rhamnogalacturonan I oligosaccharide] + H2O = beta-D-galacturonate + alpha-L-rhamnose-[rhamnogalacturonan I oligosaccharide]
   note: natural substrates, generic, polymer
   ids: MetaCyc RXN-12175
- rhamnogalacturonan rhamnohydrolase (EC 3.2.1.174): alpha-L-rhamnose-[rhamnogalacturonan I oligosaccharide] + H2O = L-rhamnopyranose + alpha-D-galacturonate-[rhamnogalacturonan I oligosaccharide]
   note: natural substrates, generic, polymer
   ids: MetaCyc RXN-12176
-  (EC 3.2.1): cellulose + H2O = cellotetraose
   note: natural substrates
   ids: MetaCyc RXN-12290
- xyloglucan-specific exo-beta-1,4-glucanase (EC 3.2.1.155): xyloglucan + H2O = XXXG xyloglucan oligosaccharide + XXLG xyloglucan oligosaccharide + XLXG xyloglucan oligosaccharide + XLLG xyloglucan oligosaccharide
   note: This enzyme catalyzes the hydrolysis of (1→4)-D-glucosidic linkages in xyloglucans so as to successively remove oligosaccharides from the chain end.  The enzyme removes XXXG heptasaccharides, XXLG/XLXG octasaccharides and XLLG nonasaccharides from the end of tamarind seed xyloglucan polymers in a processive manner. Hydrolysis occurs at the unsubstituted D-glucopyranose residue in the main backbone. It is not known whether the cleavage takes place at the reducing or non-reducing end of the polymer. Very low activity with ?-D-glucans. The enzyme from Chrysosporium lucknowense shifts to an endoglucanase mode when acting on linear substrates without bulky substituents on the polymeric backbone such as barley ?-glucan.; natural substrates, generic, polymer
   ids: MetaCyc RXN-12397
- cellulose 1,4-beta-cellobiosidase (reducing end) (EC 3.2.1.176): cellodextrin + H2O = D-cellobiose
   note: natural substrates
   ids: MetaCyc RXN-12420
- alpha-agarase (EC 3.2.1.158): agarohexaose + H2O = agarotriose + neoagarotriose
   note: This reaction is defined as the endohydrolysis of 1,3-α-L-galactosidic linkages in agarose, yielding agarotetraose as the major product   The enzyme from Thalassomonas sp. can use agarose, agarohexaose and neoagarohexaose as substrate.  The products of agarohexaose hydrolysis are dimers and tetramers, with agarotetraose being the predominant product, whereas hydrolysis of neoagarohexaose gives rise to two types of trimer. While the enzyme can also hydrolyze the highly sulfated agarose porphyran very efficiently, it cannot hydrolyze κ-carrageenan and ι-carrageenan.; natural substrates
   ids: MetaCyc RXN-12425
- blood-group-substance endo-1,4-beta-galactosidase (EC 3.2.1.102): B antigen + H2O = D-galactosyl-(1->3)-[alpha-L-fucosyl(1->2)]-D-galactose + alcohol
   note: natural substrates, protein
   ids: MetaCyc RXN-12899
- galactan endo-beta-1,3-galactanase (EC 3.2.1.181): (1rarr3)-beta-D-galactan + H2O = (1rarr3)-beta-D-galactan
   note: This reaction describes endo-hydrolysis of a polymeric compound. The substrate should be shown as (1,3-β-D-galactosyl)(n+m), while the two products should be (1,3-β-D-galactosyl)n and (1,3-β-D-galactosyl)m, respectively. These numbers are not displayed properly due to limitations in the software.; natural substrates, polymer
   ids: MetaCyc RXN-13437
- gellan tetrasaccharide unsaturated glucuronosyl hydrolase (EC 3.2.1.179); unsaturated chondroitin disaccharide hydrolase (EC 3.2.1.180): 4-deoxy-beta-D-gluc-4-enuronosyl-2-sulfate-(1,3)-N-acetyl-beta-D-galactosamine + H2O = 5-dehydro-4-deoxy-2-O-sulfo-D-glucuronate + N-acetyl-D-galactosamine
   note: natural substrates
   ids: MetaCyc RXN-14021
- baicalin-beta-D-glucuronidase (EC 3.2.1.167): oroxylin A 7-O-beta-D-glucuronate + H2O = oroxylin A + D-glucopyranuronate
   note: natural substrates
   ids: MetaCyc RXN-14111
-  (EC 3.2.1): starch + H2O = long-linear alpha-D-glucan
   note: natural substrates, polymer
   ids: MetaCyc RXN-14348
- alpha-glucuronidase (EC 3.2.1.139): 4-nitrophenyl-alpha-D-glucuronide + H2O = D-glucopyranuronate + 4-nitrophenol + H+
   note: natural substrates
   ids: MetaCyc RXN-14370
- dioscin glycosidase (3-O-beta-D-Glc-diosgenin-forming) (EC 3.2.1.190); alpha-L-rhamnosidase (EC 3.2.1.40): dioscin + H2O = L-rhamnopyranose + 3-O-beta-D-glucosyl-diosgenin
   note: natural substrates
   ids: MetaCyc RXN-14574
- ginsenosidase type I (EC 3.2.1.193): ginsenoside Rb2 + H2O = ginsenoside F2 + D-glucopyranose + L-arabinopyranose
   note: natural substrates
   ids: MetaCyc RXN-14588
- 20-O-multi-glycoside ginsenosidase (EC 3.2.1.195): ginsenoside Rb2 + H2O = ginsenoside Rd + L-arabinopyranose
   note: natural substrates
   ids: MetaCyc RXN-14595
- ginsenosidase type III (EC 3.2.1.191): (20S)-ginsenoside Rg3 + H2O = (20S)-protopanaxadiol + D-glucopyranose
   note: natural substrates
   ids: MetaCyc RXN-14616
-  (EC 3.2.1.z): protopanaxadiol-type ginsenoside with two glucosyl residues at position 20 + H2O = protopanaxadiol-type ginsenoside with a single glucosyl residue at position 20 + D-glucopyranose
   note: natural substrates
   ids: MetaCyc RXN-14622
- ginsenosidase type IV (EC 3.2.1.194): ginsenoside Rg2 + H2O = protopanaxatriol + L-rhamnopyranose + D-glucopyranose
   note: natural substrates
   ids: MetaCyc RXN-14626
- ginsenosidase type IV (EC 3.2.1.194): ginsenoside R1 + H2O = ginsenoside F1 + D-xylopyranose + D-glucopyranose
   note: natural substrates
   ids: MetaCyc RXN-14627
- ginsenosidase type IV (EC 3.2.1.194): ginsenoside Re + H2O = ginsenoside F1 + L-rhamnopyranose + D-glucopyranose
   note: natural substrates
   ids: MetaCyc RXN-14628
- alpha-L-rhamnosidase (EC 3.2.1.40): naringin + H2O = prunin + L-rhamnopyranose
   note: natural substrates
   ids: MetaCyc RXN-16248
-  (EC 3.2.1): 4-deoxy-beta-D-gluc-4-enuronosyl-(1,4)-N-acetyl-D-galactosamine + H2O = 4-deoxy-L-threo-hex-4-enopyranuronate + N-acetyl-D-galactosamine
   note: natural substrates
   ids: MetaCyc RXN-16510
-  (EC 3.2.1): 4-deoxy-beta-D-gluc-4-enuronosyl-(1,4)-N-acetyl--D-galactosamine 6-sulfate + H2O = 4-deoxy-L-threo-hex-4-enopyranuronate + N-acetyl-D-galactosamine 6-O-sulfate
   note: natural substrates
   ids: MetaCyc RXN-16511
- unsaturated chondroitin disaccharide hydrolase (EC 3.2.1.180): 4-deoxy-beta-D-gluc-4-enuronosyl-(1,3)-N-acetyl--D-glucosamine 6-sulfate + H2O = 4-deoxy-L-threo-hex-4-enopyranuronate + N-acetyl-D-glucosamine 6-sulfate
   note: natural substrates
   ids: MetaCyc RXN-16512
- carboxymethylcellulase (EC 3.2.1.203): (carboxymethyl)cellulose + H2O = (carboxymethyl)cellodextrin
   note: natural substrates
   ids: MetaCyc RXN-18108
- alpha-mannan endo-1,2-alpha-mannanase (EC 3.2.1.198): S. cerevisiae mannan (simplified) + H2O = 1,3-D-mannobiose + branched alpha-(1,6)-D-mannan with truncated side chain
   note: natural substrates, polymer
   ids: MetaCyc RXN-18156
- thioglucosidase (EC 3.2.1.147): progoitrin + H2O = (Z,3R)-2-(3-hydroxybutenyl)-thiohydroximate-O-sulfate + D-glucopyranose
   note: natural substrates
   ids: MetaCyc RXN-18218
- thioglucosidase (EC 3.2.1.147): epi-progoitrin + H2O = (Z,3S)-2-(3-hydroxybutenyl)-thiohydroximate-O-sulfate + D-glucopyranose
   note: natural substrates
   ids: MetaCyc RXN-18219
- thioglucosidase (EC 3.2.1.147): glucoerucin + H2O = 4-(methylsulfanyl)-N-(sulfonatooxy)butanimidothioate + D-glucopyranose
   note: natural substrates
   ids: MetaCyc RXN-18222
- thioglucosidase (EC 3.2.1.147): glucoraphanin + H2O = 2-[4-(methylsulfanyl)butyl]-sulfinylhydroximate-O-sulfate + D-glucopyranose
   note: natural substrates
   ids: MetaCyc RXN-18226
- thioglucosidase (EC 3.2.1.147): gluconasturtiin + H2O = 2-phenyl-N-(sulfonatooxy)ethanimidothioate + D-glucopyranose
   note: natural substrates
   ids: MetaCyc RXN-18227
- alpha-amylase (EC 3.2.1.1): starch + H2O = large-branched glucan
   note: natural substrates, polymer
   ids: MetaCyc RXN-1823
- pullulanase (EC 3.2.1.41): large-branched glucan + H2O = long-linear alpha-D-glucan
   note: natural substrates, polymer
   ids: MetaCyc RXN-1824